# T-box(Tyr) regulon

Organism: Lactobacillus brevis ATCC 367
Source: RegPrecise 3
Regulator type: RNA regulatory element
Size: 5 genes in 3 operons
Method: comparative genomics reconstruction; positions are relative to the first gene's start codon

Regulated operons:
- LVIS_2216-LVIS_2215-tyrS. Element: TAAGAAATCTTTCAA... at -459 (score 51.7). Genes: LVIS_2216: hypothetical protein; LVIS_2215: hypothetical protein; tyrS (LVIS_2214): Tyrosyl-tRNA synthetase (EC 6.1.1.1) ## cluster 1.
- tyrS. Element: CATAAGCAAAGAAGC... at -251 (score 99.6). Genes: tyrS (LVIS_0424): Tyrosyl-tRNA synthetase (EC 6.1.1.1) ## cluster 1.
- tyrT. Element: TAATTTCCATTACCA... at -278 (score 59.6). Genes: tyrT (LVIS_0199): Predicted tyrosine transporter, NhaC family.

Biological process: Amino acid metabolism
Effector: Tyr-tRNA
Regulator family: RF00230
Regulog: T-box(Tyr) - Lactobacillaceae
